Type: protein
Organism: Homo sapiens

Curated causal relations that act on it:
1. SMARCB1 (SWI/SNF-related matrix-associated actin-dependent regulator of chromatin subfamily B member 1) increases the expression of [this protein] by transcriptional regulation (indirect).
  Evidence (PMID 16267391; Homo sapiens, HeLa cell): Ini1/hsnf5/baf47 is involved in activation of the [this protein] promoter.

Regulated entity: CSF1
Identifier: P09603
Protein name: Macrophage colony-stimulating factor 1